KRE6, beta-glucan synthesis-associated protein KRE6 (Saccharomyces cerevisiae S288c)

Lipid-related gene in the LIPID MAPS Proteome Database (LMP006986). Gene ID 856287. UniProt P32486.

Synonyms: CWH48
Alternate names: beta-glucan synthesis-associated protein KRE6
Function: Involved in the synthesis of (1->6)- and (1->3)-beta-D- glucan polymers of the yeast cell wall in vivo. It is required for full activity of beta-glucan synthase in vitro. May be involved in the maturation and transport of cell wall proteins (CWP) to the cell wall. May act as a transglucosidase and contribute to the construction of a protein-bound glucan-structure that acts as an acceptor site for the addition of (1->6)-beta-D-glucan at the cell surface. {ECO:0000269 PubMed:10601196, ECO:0000269 PubMed:12237851, ECO:0000269 PubMed:15093776}.
Similarity: Belongs to the SKN1/KRE6 family. {ECO:0000305}.
Subcellular Location: Golgi apparatus membrane {ECO:0000269 PubMed:12237851}; Single-pass type II membrane protein {ECO:0000269 PubMed:12237851}.
Subunit: The cytoplasmic domain interacts with the actin patch assembly proteins LAS17 and SLA1. Interacts with KEG1. {ECO:0000269 PubMed:12237851, ECO:0000269 PubMed:17893149}.
GO function: glucosidase activity (IMP)
GO process: (1->6)-beta-D-glucan biosynthetic process (IMP); fungal-type cell wall organization (IMP)
GO component: Golgi apparatus (IEA); integral component of endoplasmic reticulum membrane (IDA); integral component of membrane (IDA); plasma membrane (IDA); site of polarized growth (IDA); transport vesicle (IDA)
Domains: Beta-glucan synthesis-associated, SKN1; Concanavalin A-like lectin/glucanase domain